Pathway: fatty acid biosynthesis
Organism: Neisseria meningitidis serogroup C / serotype 2a (strain ATCC 700532 / DSM 15464 / FAM18)

Class: Lipid metabolism

Member: Acyl carrier protein, gene acpP (NMC0217), UniProt A1KRQ3
  Location: Cytoplasm
  Function: Carrier of the growing fatty acid chain in fatty acid biosynthesis.
  Evidence for the pathway: by sequence model
Member: Beta-ketoacyl-[acyl-carrier-protein] synthase III, gene fabH (NMC0307), UniProt A1KRY9, EC 2.3.1.180
  malonyl-[ACP] + acetyl-CoA + H(+) = 3-oxobutanoyl-[ACP] + CO2 + CoA [RHEA:12080]
  Location: Cytoplasm
  Function: Catalyzes the condensation reaction of fatty acid synthesis by the addition to an acyl acceptor of two carbons from malonyl-ACP. Catalyzes the first condensation reaction which initiates fatty acid synthesis and may therefore play a role in governing the total rate of fatty acid production. Possesses both acetoacetyl-ACP synthase and acetyl transacylase activities. Its substrate specificity determines the biosynthesis of branched-chain and/or straight-chain of fatty acids.
  Evidence for the pathway: by sequence model
